Reaction: 2-amino-4-hydroxy-5-phosphonopentanoate (MNXM147370) = L-2-amino-5-phosphono-3-cis-pentenoate (MNXM147494) + H2O (WATER)
Mass and charge balanced.

The same reaction in each source database:
- MetaCyc: 2-amino-4-hydroxy-5-phosphonopentanoate => L-2-amino-5-phosphono-3-cis-pentenoate + H2O
- ModelSEED: 2-amino-4-hydroxy-5-phosphonopentanoate = H2O + 2-amino-5-phosphono-3-pentenoate

Names: 2-amino-4-hydroxy-5-phosphonopentanoate dehydratase
EC numbers: 4.2.1
Source identifiers: MetaCyc RXN-15551, ModelSEED rxn48189
MetaNetX MNXR119442
